Pathway: protein lipoylation via endogenous pathway
Organism: Azoarcus olearius

Class: Protein modification

Sub-pathway: protein N(6)-(lipoyl)lysine from octanoyl-[acyl-carrier-protein]
Step 1 of 2: Octanoyltransferase, gene lipB (azo0183), UniProt A1K1U6, EC 2.3.1.181
  octanoyl-[ACP] + L-lysyl-[protein] = N(6)-octanoyl-L-lysyl-[protein] + holo-[ACP] + H(+) [RHEA:17665]
  Location: Cytoplasm
  Evidence for the pathway: by sequence model
Step 2 of 2: Lipoyl synthase, gene lipA (azo0184), UniProt A1K1U7, EC 2.8.1.8
  [[Fe-S] cluster scaffold protein carrying a second [4Fe-4S](2+) cluster] + N(6)-octanoyl-L-lysyl-[protein] + 2 oxidized [2Fe-2S]-[ferredoxin] + 2 S-adenosyl-L-methionine + 4 H(+) = [[Fe-S] cluster scaffold protein] + N(6)-[(R)-dihydrolipoyl]-L-lysyl-[protein] + 4 Fe(3+) + 2 hydrogen sulfide + 2 5'-deoxyadenosine + 2 L-methionine + 2 reduced [2Fe-2S]-[ferredoxin] [RHEA:16585]
  Cofactors: [4Fe-4S] cluster
  Location: Cytoplasm
  Evidence for the pathway: by sequence model
